NAD(+) biosynthesis in Brucella melitensis biotype 2 (strain ATCC 23457)

Class: Cofactor biosynthesis

Sub-pathway: nicotinate D-ribonucleotide from nicotinate
Step 1 of 1: Nicotinate phosphoribosyltransferase, gene pncB (BMEA_A0119), UniProt C0RGH3, EC 6.3.4.21
  5-phospho-alpha-D-ribose 1-diphosphate + nicotinate + ATP + H2O = nicotinate beta-D-ribonucleotide + ADP + phosphate + diphosphate [RHEA:36163]
  Function: Catalyzes the synthesis of beta-nicotinate D-ribonucleotide from nicotinate and 5-phospho-D-ribose 1-phosphate at the expense of ATP.
  Evidence for the pathway: by sequence model
